Possible Homo sapiens genes, matched automatically to the figure's text: CLPB, HSD17B6, HSF1, TRIM21

Caption: Proposed regulatory mechanism of Sch9 and Hsf1 in thermotolerance of C. neoformans. C. neoformans Sch9 regulates thermotolerance in an Hsf1-dependent and Hsf1-independent manner. In response to temperature upshift, HSF1 transcript levels decrease partly in an Sch9-dependent manner. However, under basal conditions, protein levels, not transcript levels, of Hsf1 appear to be positively regulated by Sch9, suggesting that Sch9 may be involved in Hsf1 stability. Hsf1 is required for growth and control genes involved in oxidative stress response and thermotolerance. Hsf1 may regulate thermotolerance both positively and negatively. Hsf1 directly binds to the step-type-like HSEs within the promoter region of HSPs even under unstressed conditions and its binding markedly increases upon temperature upshift. Hsf1 increases the expression of KAR2, a known downstream factor of the UPR pathway. The UPR pathway is also involved in C. neoformans thermotolerance. In conclusion, Sch9 is involved in thermotolerance by regulating Hsf1, the UPR pathway, and other unknown HSP factors in C. neoformans.
Paper: Rewiring of Signaling Networks Modulating Thermotolerance in the Human Pathogen Cryptococcus neoformans. Dong-Hoon Yang, et al. Genetics. 2017 Jan;205(1):201-219. PMC5223503, F9
Pathway figure: Proposed regulatory mechanism of Sch9 and Hsf1 in thermotolerance of C
